C85-cis-methoxy-mycolate-pks13 (cpd22499) in ModelSEED biochemistry

formula C85H167O3R, charge 0; SMILES *C(=O)C(CCCCCCCCCCCCCCCCCCCCCCCCCC)[C@H](O)CCCCCCCCCCCCCCCC1CC1CCCCCCCCCCCCCCCCC(OC)C(C)CCCCCCCCCCCCCCCCCC

Synonyms: a C85-cis-methoxy-mycolate-[pks13]

MetaCyc C85-cis-methoxy-mycolate-pks13

Formed in:
- 2 H+ + 3-oxo-C85-cis-methoxy-mycolate-pks13 <=> C85-cis-methoxy-mycolate-pks13 (rxn26566, EC 1.-.-.-)
Consumed in:
- C85-cis-methoxy-mycolate-pks13 + D-mannopyranosyl-1-phosphoheptaprenol <=> 6-O-cis-methoxy-mycolyl-beta-D-mannopyranosyl-1-phosphoheptaprenol + Polyketide-ACP-Proteins (rxn26609)
- C85-cis-methoxy-mycolate-pks13 + D-mannopyranosyl-1-phosphoheptaprenol <=> H+ + RH + 6-O-cis-methoxy-mycolyl-beta-D-mannopyranosyl-1-phosphoheptaprenol (rxn47147)
- Acceptor + C85-cis-methoxy-mycolate-pks13 <=> Donor-H2 (rxn47242)